Metabolic Oligosaccharide Engineering with N-Acyl Functionalized ManNAc Analogues: Cytotoxicity, Metabolic Flux, and Glycan-display Considerations
Metabolic Oligosaccharide Engineering with N-Acyl Functionalized ManNAc Analogues: Cytotoxicity, Metabolic Flux, and Glycan-display Considerations. Ruben T. Almaraz, et al. Biotechnol Bioeng. ;109(4):992-1006. PMC3288793, F1

(a) Under normal cell culture conditions with most mammalian cells type, approximately one million (106) molecules of ManNAc analogue must be added to the culture media to install one analogue-derived sialoside on the cell surface (b). (c) Peracetylation of ManNAc increases the efficiency ∼ 600 fold, such that only ∼1,600 molecules of analogue needs to be added to the media to install one surface sialoside; this gain in efficiency is presumably due to the enhanced membrane permeability of the acylated analog, which was consistent with the even greater efficiency of perbutanoylated analogue (e.g., Bu4ManNAc, where ∼500 molecules were required (d)). (e) As a final step in increasing efficiency, omission of one ester-linked butyrate increased efficiency yet another ∼25% with “1,3,4” analogues being high flux and “safe” (e.g., with negligible side effects such as the cytotoxicity seen for per-acylated analogues). (f) By contrast, tributanoylated analogues with a “3,4,6” pattern of substitution showed enhanced cytotoxicity and the ability to modulate biological responses (such as signaling pathways) via “whole molecule” mechanisms (as discussed in detail elsewhere (; )). Examples of “R” groups are shown in .
